CDK11B (cyclin dependent kinase 11B)
Homo sapiens, CollecTRI2

Regulator class: candidate transcription cofactor
Content: signed links from curated resources and from text mining of abstracts (ExTRI2); counts in brackets are statements of an increase or a decrease

Activated targets (7):
- CBFB (core-binding factor subunit beta): ExTRI2 (2 up, 0 down); PMID 31610798, 31665012
- CEP192 (centrosomal protein 192): ExTRI2; PMID 21297952
- B4GALT1 (beta-1,4-galactosyltransferase 1): ExTRI2; PMID 12082095, 15629159
- CDK5R2 (cyclin dependent kinase 5 regulatory subunit 2): ExTRI2; PMID 10048170
- MIR448 (microRNA 448): ExTRI2 (2 up, 0 down); PMID 33328586
- MMP9 (matrix metallopeptidase 9): ExTRI2; PMID 30339905
- MAPK1 (mitogen-activated protein kinase 1): ExTRI2; PMID 10048170

Repressed targets (14):
- EIF2AK2 (eukaryotic translation initiation factor 2 alpha kinase 2): ExTRI2 (0 up, 5 down); PMID 12737801, 11939789, 21612809, 10871861
- SOX2 (SRY-box transcription factor 2): ExTRI2; PMID 37891174
- MFN2 (mitofusin 2): ExTRI2 (2 up, 1 down); PMID 24134518
- VDR (vitamin D receptor): ExTRI2 (0 up, 2 down); PMID 19538938
- KLK3 (kallikrein related peptidase 3): ExTRI2; PMID 17698582
- DOT1L (DOT1 like histone lysine methyltransferase): ExTRI2; PMID 33328586
- BCL2 (BCL2 apoptosis regulator): ExTRI2 (0 up, 3 down); PMID 17516030
- ESR1 (estrogen receptor 1): ExTRI2 (0 up, 2 down); PMID 19122208
- ITGAM (integrin subunit alpha M): ExTRI2; PMID 28101846
- ITGB3 (integrin subunit beta 3): ExTRI2 (0 up, 2 down); PMID 25106495, 24397471
- MMP2 (matrix metallopeptidase 2): ExTRI2; PMID 24397471
- AR (androgen receptor): ExTRI2 (1 up, 2 down); PMID 17698582, 24397471, 30093700, 24441043
- VEGFA (vascular endothelial growth factor A): ExTRI2 (1 up, 1 down); PMID 26470709, 30339905
- TP53 (tumor protein p53): ExTRI2; PMID 30339905

Targets with no sign in the literature, given a positive sign by the database's default rules (8):
- EGFR (epidermal growth factor receptor): ExTRI2; PMID 38127061
- KAT7 (lysine acetyltransferase 7): ExTRI2; PMID 15963510
- YBX1 (Y-box binding protein 1): ExTRI2; PMID 26355086
- RB1 (RB transcriptional corepressor 1): ExTRI2; PMID 19531561
- SRSF7 (serine and arginine rich splicing factor 7): ExTRI2; PMID 12501247
- PLK4 (polo like kinase 4): ExTRI2; PMID 21297952
- PAK1 (p21 (RAC1) activated kinase 1): ExTRI2; PMID 19520772
- HLA-S (major histocompatibility complex, class I, S (pseudogene)): ExTRI2; PMID 9177776
